EC 2.8.2.11: galactosylceramide sulfotransferase

Class: Transferases (EC 2.-.-.-) > Transferring sulfur-containing groups (EC 2.8.-.-) > Sulfotransferases (EC 2.8.2.-)
Reaction catalysed:
- a beta-D-galactosyl-(1<->1')-N-acylsphing-4-enine + 3'-phosphoadenylyl sulfate = an N-acyl-1-beta-D-(3-O-sulfo)-galactosyl-sphing-4-enine + adenosine 3',5'-bisphosphate + H(+)
Rhea reactions: a beta-D-galactosyl-(1<->1')-N-acylsphing-4-enine + 3'-phosphoadenylyl sulfate = an N-acyl-1-beta-D-(3-O-sulfo)-galactosyl-sphing-4-enine + adenosine 3',5'-bisphosphate + H(+) (RHEA:20613); a 1-O-alkyl-2-acyl-3-O-(beta-D-galactosyl)-sn-glycerol + 3'-phosphoadenylyl sulfate = a 1-O-alkyl-2-acyl-3-(beta-D-3-sulfogalactosyl)-sn-glycerol + adenosine 3',5'-bisphosphate + H(+) (RHEA:41744)
Comments:
- Also acts on lactosylceramide and monogalactosylalkylacylglycerol.
Pathways recorded on its proteins:
- Lipid metabolism; sphingolipid metabolism (3)

Swiss-Prot proteins (3 in 3 organisms):
- Bos taurus (Bovine): GAL3ST1 (A6QNK1)
- Homo sapiens (Human): GAL3ST1 (Q99999)
- Mus musculus (Mouse): Gal3st1 (Q9JHE4)
